Organism: Albidiferax ferrireducens (strain ATCC BAA-621 / DSM 15236 / T118) (Rhodoferax ferrireducens)

Sub-pathway: L-leucine from 3-methyl-2-oxobutanoate
Step 1 of 4: 2-isopropylmalate synthase, gene leuA (Rfer_2345), UniProt Q21VZ1, EC 2.3.3.13
  3-methyl-2-oxobutanoate + acetyl-CoA + H2O = (2S)-2-isopropylmalate + CoA + H(+) [RHEA:21524]
  Cofactors: Mn(2+)
  Location: Cytoplasm
  Function: Catalyzes the condensation of the acetyl group of acetyl-CoA with 3-methyl-2-oxobutanoate (2-ketoisovalerate) to form 3-carboxy-3-hydroxy-4-methylpentanoate (2-isopropylmalate).
  Evidence for the pathway: by sequence model
Step 2 of 4: 3-isopropylmalate dehydratase small subunit, gene leuD (Rfer_1794), UniProt Q21XI0, EC 4.2.1.33
  (2R,3S)-3-isopropylmalate = (2S)-2-isopropylmalate [RHEA:32287]
  Function: Catalyzes the isomerization between 2-isopropylmalate and 3-isopropylmalate, via the formation of 2-isopropylmaleate.
  Evidence for the pathway: by sequence model
Step 3 of 4: 3-isopropylmalate dehydrogenase, gene leuB (Rfer_1793), UniProt Q21XI1, EC 1.1.1.85
  (2R,3S)-3-isopropylmalate + NAD(+) = 4-methyl-2-oxopentanoate + CO2 + NADH [RHEA:32271]
  Cofactors: Mg(2+), Mn(2+)
  Location: Cytoplasm
  Function: Catalyzes the oxidation of 3-carboxy-2-hydroxy-4-methylpentanoate (3-isopropylmalate) to 3-carboxy-4-methyl-2-oxopentanoate. The product decarboxylates to 4-methyl-2 oxopentanoate.
  Evidence for the pathway: by sequence model

Pathway: L-leucine biosynthesis (amino-acid biosynthesis) in Albidiferax ferrireducens (strain ATCC BAA-621 / DSM 15236 / T118) (Rhodoferax ferrireducens).
